A KEGG ortholog group

[Functional classification]
  KEGG Orthology (KO) > Brite Hierarchies > Protein families: genetic information processing > Transcription factors
  Transcription factors > Eukaryotic type > Other transcription factors > AP2/ERF

Name of this ortholog: RAV-like factor
KEGG ortholog K09287
Symbol: RAV

[Genes in model organisms]
  Arabidopsis thaliana (thale cress): NGA3, RAV1, TEM1, LEC2, AT1G50680, AT1G51120, RAV2, HSI2, ABS2, NGA1, AT3G11580, ABI3, EDF3, FUS3, NGA2, NGA4, VAL3, HSL1, DPA4
  Oryza sativa japonica (Japanese rice): 107276135, 107277455, OsVP1, 4325479, 4325650, LFL1, 4330337, OJ1705B08.4, OsJ_16616, P0560C03.2, 4343608, 4344293, IDEF1, 4349821, 9268451, 9272089

[References]
  Kagaya Y et al. RAV1, a novel DNA-binding protein, binds to bipartite recognition sequence through two distinct DNA-binding domains uniquely found in higher plants. Nucleic Acids Res 27:470-8 (1999) PMID:9862967
  Sakuma Y et al. DNA-binding specificity of the ERF/AP2 domain of Arabidopsis DREBs, transcription factors involved in dehydration- and cold-inducible gene expression. Biochem Biophys Res Commun 290:998-1009 (2002) doi:10.1006/bbrc.2001.6299
